pSwap assembly and recombination overview
A multifunctional system for genome editing and large-scale interspecies gene transfer. Marc Teufel, et al. Nat Commun. 2022;13:3430. PMC9198041, F2

CRISPR SWAPnDROP uses a modular assembly system for the pSwap construction. It consists of seven modules (five for scarless integration) harbouring sgRNA expression cassettes for target sites (T1,T2), homologous regions (Hα, Hβ, H1, H2, HA, HB) and insert DNA (INS). a Each of those parts can be cloned into a different entry vector using the type-IIS restriction enzyme BsaI. b Each of those seven (five for scarless integration) modules are used to assemble the pSwap plasmid. The assembly takes place in a one-pot, one-step reaction using the type-IIS restriction enzyme BbsI. Therefore, it is possible to combine and recycle different modules for the desired approach. c The correct assembly of the pSwap plasmid is ensured by the expression of the biosynthetic pathway of deoxyviolacein. Each of the fragments (T1, T2, H1α, HA) harbour parts of the deoxyviolacein expression cassettes (vioBEAC). Only if assembled correctly, production of deoxyviolacein is possible. Colonies appear purple after transformation. d During linearization of the pSwap plasmid by sgRNA TS and Cas9, the vioC gene is removed resulting in the formation of prodeoxyviolacein after successful recombination. Colonies then appear green. In addition, the tool box comprises two pSwap plasmids (CmR/GmR) harbouring either the I-SceI or I-CreI meganuclease genes and the opposite recognition site. The removal of the meganuclease genes during recombination allows iterative use of the pSwap plasmids and therefore consecutive genomic edits. e Shown is the biosynthetic pathway of L-tryptophan to deoxyviolacein. If the gene (vioC) for the conversion of protodeoxyviolacein to deoxyviolacein, which is a purple pigment, is missing, a metabolic shift takes place towards prodeoxyviolacein, which presents a green colour. f The pDrop plasmid harbours a partly duplicated, non-functional mScarlet gene. During Drop recombination, the pDrop plasmid is cut by the sgRNA TM, which is expressed on the pSwap plasmid and subsequently recombined resulting in a functional mScarlet gene. Colonies appear red after successful recombination.
